A compound

[Properties]
- Formula: C12H19O16P2R3

[Reactions]
- Acyl-CoA + this compound <=> CoA + Cardiolipin (R09037, EC 2.3.1.-)
- Cardiolipin + H2O <=> this compound + Fatty acid (R09038, EC 3.1.1.-)

[Pathways]
- Glycerophospholipid metabolism (map00564)

[Classification]
- Lipids > GP  Glycerophospholipids > GP12 Glycerophosphoglycerophosphoglycerols > GP1202 Diacylglycerophosphoglycerophosphomonoradylglycerols

Name of this compound: Monolysocardiolipin
KEGG compound C18129
Also called: MLCL

[Comment]
- Generic compound in reaction hierarchy

[Cross-references]
- PubChem: 96024346
- ChEBI: 60430
